Reaction catalysed:
- UDP-alpha-D-glucuronate = UDP-alpha-D-galacturonate
Rhea reactions: UDP-alpha-D-glucuronate = UDP-alpha-D-galacturonate (RHEA:11404)
Cofactors recorded on its proteins: NAD(+) (3)

Swiss-Prot proteins (9 in 4 organisms):
- Arabidopsis thaliana (Mouse-ear cress): GAE1 (Q9M0B6), GAE2 (Q9LPC1), GAE3 (O81312), GAE4 (O22141), GAE5 (Q9STI6), GAE6 (Q9LIS3)
- Rhizobium meliloti (strain 1021) (Ensifer meliloti) (Sinorhizobium meliloti): lspL (O54067)
- Rhizobium rhizogenes (strain K84 / ATCC BAA-868) (Agrobacterium radiobacter): lpsL (B9J8R3)
- Thermodesulfobacterium geofontis (strain OPF15): TOPB45_0660 (F8C4X8)

This is EC 5.1.3.6, UDP-glucuronate 4-epimerase.
Other names: UDP-galacturonate 4-epimerase; UDP glucuronic epimerase; uridine diphosphoglucuronate epimerase
Class: Isomerases (EC 5.-.-.-) > Racemases and epimerases (EC 5.1.-.-) > Acting on carbohydrates and derivatives (EC 5.1.3.-)
